# The DUF1302 Putative β-Barrel Porin (DUF1302) Family (TC 9.B.164)

Transporter Classification Database family. Class 9: Incompletely Characterized Transport Systems; subclass 9.B: Putative transport proteins. 3 transport systems.

9.B.164.1.1  The putative lipoprotein porin, DUF1302 family member, of 596 aas with an N-terminal signal sequence.
  Example: Puptative porin of Pseudomonas fluorescens [Proteobacteria]
  Substrates: lipoprotein
  Protein: Q4KI39 - Lipoprotein, DUF1302 family - Pseudomonas fluorescens (strain Pf-5 / ATCC BAA-477) - 1 TMS

9.B.164.1.2  Putative porin of 661 aas and 1 N-terminal signal sequence. Predicted to form a β-barrel.
  Example: PP of Opitutus terrae [Verrucomicrobia]
  Substrates: molecule
  Protein: B1ZMZ5 - Uncharacterized protein - Opitutus terrae (strain DSM 11246 / PB90-1) - 1 TMS

9.B.164.1.3  DUF1302 homologue
  Example: DUF1302 homologue of Burkholderia sp. [Proteobacteria]
  Protein: E1THQ6 - Putative uncharacterized protein - Burkholderia sp. (strain CCGE1003) - 1 TMS